GNS (Homo sapiens): relations recorded in HumanCyc
The pairs below are inferred automatically from reactions and complexes. Any citations are for those, not for the pair itself.

GNS catalyses a step that precedes the step catalysed by PAPSS1 [PMID 3689314, 9668121]; PAPSS2 [PMID 3689314, 9668121].
GNS controls production of sulfate [PMID 1463457, 3196333, 3689314, 20232353].